MNXR202092: reaction in the MetaNetX namespace

Reaction: PMF (MNXM01) [side 1] + 1-(9Z-octadecenoyl)-sn-glycero-3-phosphoethanolamine (MNXM32955) [side 1] = PMF (MNXM01) [side 2] + 1-(9Z-octadecenoyl)-sn-glycero-3-phosphoethanolamine (MNXM32955) [side 2]
Mass and charge balanced. Transport between compartments.
Compounds:
- PMF (MNXM01; mnx:PMF), H, charge 1, SMILES [H+]
- 1-(9Z-octadecenoyl)-sn-glycero-3-phosphoethanolamine (MNXM32955; chebi:74971), C23H46NO7P, charge 0, SMILES CCCCCCCC/C=C\CCCCCCCC(=O)OC[C@@H](O)COP(=O)([O-])OCC[NH3+]

The same reaction in each source database:
- Rhea 74415: 1-(9Z-octadecenoyl)-sn-glycero-3-phosphoethanolamine(out) + H(+)(out) = 1-(9Z-octadecenoyl)-sn-glycero-3-phosphoethanolamine(in) + H(+)(in)
